Organism: Bos taurus
Type: enzyme
General function: Involved in calcium ion binding
Specific function: May modulate the action of some growth factors on cell proliferation and differentiation. Binds heparin (By similarity).

## Associated metabolites
Heparin

Protein: Follistatin-related protein 1 (gene FSTL1, UniProt Q58D84, BMDBP01397)